Organism: Homo sapiens
Source: PhosphoSitePlus regulatory sites

Modified sites with a known effect (2):
- T180 phosphorylation: RHADAEMtGYVVTRW | domain Pkinase | function: enzymatic activity, induced | PMID 10066767; 10201954
- Y182 phosphorylation: ADAEMTGyVVTRWYR | domain Pkinase | function: enzymatic activity, induced | PMID 10066767

Protein: MAPK13 (mitogen-activated protein kinase 13)
Protein type: EC 2.7.11.24; KINASE; Kinase, protein; Protein kinase, CMGC; Protein kinase, Ser/Thr (non-receptor)
UniProt: O15264
